EGFR signalling pathway, including downstream markers and the proposed effects of erlotinib
Phase II study of erlotinib (OSI-774) in patients with metastatic colorectal cancer. C A Townsley, et al. Br J Cancer. 2006 Apr 24;94(8):1136-1143. PMC2361254, Figure 4

Possible Homo sapiens genes, matched automatically to the figure's text: AKT3, EIF2AK3, AKT1, AKT2, EGF
